nAChRs pathway in lung cancer
Acetylcholine receptor pathway in lung cancer: New twists to an old story. Xiao-Min Niu, et al. World J Clin Oncol. 2014 Oct 10;5(4):667-676. PMC4129531, Figure 2

nAChRs pathway in lung cancer. (1) ACh is synthesized intracellularly by the enzyme choline acetyltransferase (ChAT) from choline and acetyl-coenzyme A (AcCoA) before being released into the extracellular space. This signaling system is targeted by various biological modulators which can inhibit ACh release or ChAT activity. ChAT is strongly up-regulated in squamous cell carcinoma (SqCC), which increases levels of Ach, providing endogenous proliferative stimuli to nAchRs; (2) All nAChRs allow the influx of different cations (Na+, K+, Ca2+), and the α7nAChR is selective for Ca2+. Binding of nicotine to α7nAChR can cause Ca2+ influx into lung cancer cells and the subsequent membrane depolarization activates voltage-gated Ca2+ channels, which activates the MAPK pathway to promote cancer cell proliferation; (3) Hypermethylation of 15q25.1 locus and epigenetic silencing of the CHRNA3 gene may result in under-representation of α3 containing nAChR-subtypes, which in turn leads to over-representation of α7 and α5 containing nAChRs on the cell surface, further increasing Ca2+ influx mediated activation of the MAPK signaling cascade. As a result, cells with the complete or partial absence of the CHRNA3 subunit containing nAChRs may display defective cell death response; (4) α7nAChR antagonist abungarotoxin (α-BTx) can attenuate the proliferative effects of nicotine in NSCLC and SCLC cells; and (5) The other ﬁndings suggest a strong connection between growth factor mediated VEGF pathway and the cholinergic angiogenic pathway. The endothelial cell (EC) migration induced by basic ﬁbroblast growth factor (bFGF) and VEGF can be inhibited by blocking the nAChRs with α-BTx.
